# (+)-abscisic acid 8'-hydroxylase
EC 1.14.14.137
Class: Oxidoreductases > Acting on paired donors, with incorporation or reduction of molecular oxygen > With reduced flavin or flavoprotein as one donor, and incorporation of one atom of oxygen into the other donor
Systematic name: abscisate,[reduced NADPH---hemoprotein reductase]:oxygen oxidoreductase (8'-hydroxylating)
Also called: (+)-ABA 8'-hydroxylase; ABA 8'-hydroxylase; CYP707A1 (gene name)

Reaction:
  (+)-abscisate + [reduced NADPH---hemoprotein reductase] + O2 = 8'-hydroxyabscisate + [oxidized NADPH---hemoprotein reductase] + H2O

Reactions in KEGG:
  Abscisate + [Reduced NADPH---hemoprotein reductase] + Oxygen <=> 8'-Hydroxyabscisate + [Oxidized NADPH---hemoprotein reductase] + H2O (R07202)

Substrates:
  (+)-abscisate; [reduced NADPH---hemoprotein reductase]; O2

Products:
  8'-hydroxyabscisate; [oxidized NADPH---hemoprotein reductase]; H2O

Pathways:
  Carotenoid biosynthesis (map00906)
  Biosynthesis of secondary metabolites (map01110)

Comment:
  A cytochrome P-450 (heme-thiolate) protein found in plants. Catalyses the first step in the oxidative degradation of abscisic acid and is considered to be the pivotal enzyme in controlling the rate of degradation of this plant hormone [1]. CO inhibits the reaction, but its effects can be reversed by the presence of blue light [1]. The 8'-hydroxyabscisate formed can be converted into (-)-phaseic acid, most probably spontaneously.

Orthologs:
  (+)-abscisic acid 8'-hydroxylase (CYP707A, K09843): Arabidopsis CYP707A2, CYP707A4, CYP707A1, CYP707A3

History:
  EC 1.14.14.137 created 2005 as EC 1.14.13.93, transferred 2018 EC 1.14.14.137

References:
  Cutler AJ et al. Induction of (+)-abscisic acid 8' hydroxylase by (+)-abscisic acid in cultured maize cells. J Exp Bot 48:1787-1795 (1997)
  Krochko JE et al. (+)-Abscisic acid 8'-hydroxylase is a cytochrome P450 monooxygenase Plant Physiol 118:849-60 (1998) PMID:9808729
  Saito S et al. Arabidopsis CYP707As encode (+)-abscisic acid 8'-hydroxylase, a key enzyme in the oxidative catabolism of abscisic acid. Plant Physiol 134:1439-49 (2004) PMID:15064374
